Candidate Homo sapiens genes, from OCR of the figure and alias matching: POMC, DDIT3, WDTC1

Caption: A metabolic pathway arranged with standard drawing conventions emphasized using various constraints. Metabolic pathways show chemical reactions occurring within a cell.
Paper: A generic algorithm for layout of biological networks. Falk Schreiber, et al. BMC Bioinformatics. 2009;10:375-375. PMC2785797, F4
Pathway figure: A metabolic pathway arranged with standard drawing conventions emphasized using various constraints
